Organism: Arabidopsis thaliana
Cofactors: Heme

Reactions catalysed
(9S,10E,12Z,15Z)-9-hydroperoxyoctadeca-10,12,15-trienoic acid => (3Z,6Z)-3,6-Nonadienal + 9-Oxononanoic acid
13(S)-HPOTE => (Z)-3-Hexenal + 12-Oxo-9(Z)-dodecenoic acid

Enzyme or complex: Probable inactive linolenate hydroperoxide lyase (CYP74B2, UniProt B3LF83)